Kinetic measurements of one enzymatic reaction
Streptomyces clavuligerus: deacetoxycephalosporin-C synthase (EC 1.14.20.1), cefE (P18548). Source: The Kinetic Properties of Various R258 Mutants of Deacetoxycephalosporin C Synthase (PMID 12631288).
  - forward direction; recombinant; pH 7.5; kcat/Km(Ampicillin) 5.4 M^-1 s^-1, Km(Ampicillin) 0.0026 ± 0.00024 M, kcat 0.014 ± 0.001 s^-1, concentration(Ampicillin) 0 to 0.01 M, concentration(2-Oxoglutarate) 0.002 M, concentration(unknown compound) 0.094 mg/ml
  - forward direction

Reaction: O2 + 2-Oxoglutarate + Ampicillin <-> H2O + CO2 + Succinate + Cephalexin (SABIO-RK)